# Rsph1-Rsph6a-Rsph9 complex
Organism: Mus musculus
Source: CORUM 5.0

Subunits:
Rsph1
Rsph6a
Rsph9